GroI, Cytochrome P450 (MITE MITE0000383; uniprot UPI0034576DF7)

Cofactors: Heme, Fe
GroI oxidizes the allylic C-17 position of gromomycin C to form a keto group

Reaction 1: monooxygenation. GroI incorporates a keto group at C-17 of gromomycin C, leading to the formation of gromomycin B
  CC(C)=CCCC1(C)CCC=C2C1CCC1(C)C3CC(O)C4(C)NC(=N)NC=C4C3(C)CCC21C => CC(C)=CCCC1(C)CC(=O)C=C2C1CCC1(C)C3CC(O)C4(C)NC(=N)NC=C4C3(C)CCC21C (GroI incorporates a keto group at C-17 of gromomycin C, leading to the formation of gromomycin B) [intermediate]
  reaction SMARTS: [#7:1]=[#6:2]1-[#7:37]-[#6:36]=[#6:6]2-[#6:7]3(-[#6:31](-[#6:33]-[#6:34](-[#8:35])-[#6:4]-2(-[#6:5])-[#7:3]-1)-[#6:12]1(-[#6:14]-[#6:15]-[#6:16]2-[#6:22](-[#6:29])(-[#6:23]-[#6:24]-[#6:25]=[#6:26](-[#6:28])-[#6:27])-[#6:21]-[#6:20]-[#6:19]=[#6:18]-2-[#6:10]-1(-[#6:11])-[#6:9]-[#6:8]-3)-[#6:13])-[#6:30]>>[#7:1]=[#6:2]1-[#7:37]-[#6:36]=[#6:6]2-[#6:7]3(-[#6:31](-[#6:33]-[#6:34](-[#8:35])-[#6:4]-2(-[#6:5])-[#7:3]-1)-[#6:12]1(-[#6:14]-[#6:15]-[#6:16]2-[#6:22](-[#6:29])(-[#6:23]-[#6:24]-[#6:25]=[#6:26](-[#6:27])-[#6:28])-[#6:21]-[#6:20](=[#8])-[#6:19]=[#6:18]-2-[#6:10]-1(-[#6:11])-[#6:9]-[#6:8]-3)-[#6:13])-[#6:30]
  evidence: Heterologous expression, Knock-out studies; doi:10.1002/anie.202422270

References: doi:10.1002/anie.202422270